Regulated entity: PDE3B
Type: protein
Organism: Homo sapiens
Identifier: Q13370
Protein name: cGMP-inhibited 3',5'-cyclic phosphodiesterase 3B

Curated causal relations that act on it:
- AKT (protein family: AKT1, AKT2, AKT3) up-regulates the activity of PDE3B by phosphorylation at Ser318 (CKIFRRPsLPCISRE), Ser295 (VIRPRRRsSCVSLGE).
  Evidence (PMID 10454575; Mus musculus, 3T3-L1 cell): PDE3B is a physiological substrate of Akt and that Akt-mediated phosphorylation of PDE3B on serine-273 is important for insulin-induced activation of PDE3B.
  Evidence (PMID 10454575; Mus musculus, NIH-3T3 cell): PDE3B is a physiological substrate of Akt and that Akt-mediated phosphorylation of PDE3B on serine-273 is important for insulin-induced activation of PDE3B
- AKT (protein family: AKT1, AKT2, AKT3) up-regulates PDE3B by phosphorylation at Ser295 (VIRPRRRsSCVSLGE).
  Evidence (PMID 10454575; Homo sapiens): Pde3b is a physiological substrate of akt and that akt-mediated phosphorylation of pde3b on serine-273 is important for insulin-induced activation of pde3b.
- AKT1 (RAC-alpha serine/threonine-protein kinase) up-regulates the activity of PDE3B by phosphorylation at Ser295 (VIRPRRRsSCVSLGE), Ser318 (CKIFRRPsLPCISRE).
  Evidence (PMID 10454575; Mus musculus, NIH-3T3 cell): PDE3B is a physiological substrate of Akt and that Akt-mediated phosphorylation of PDE3B on serine-273 is important for insulin-induced activation of PDE3B
  Evidence (PMID 10454575; Mus musculus, 3T3-L1 cell): PDE3B is a physiological substrate of Akt and that Akt-mediated phosphorylation of PDE3B on serine-273 is important for insulin-induced activation of PDE3B.
- AKT1 (RAC-alpha serine/threonine-protein kinase) up-regulates PDE3B by phosphorylation at Ser295 (VIRPRRRsSCVSLGE).
  Evidence (PMID 10454575; Homo sapiens): Pde3b is a physiological substrate of akt and that akt-mediated phosphorylation of pde3b on serine-273 is important for insulin-induced activation of pde3b.
- IKBKE (Inhibitor of nuclear factor kappa-B kinase subunit epsilon) up-regulates the activity of PDE3B by phosphorylation.
  Evidence (PMID 29425491; Homo sapiens): While IKKε phosphorylates and activates PDE3B to induce catecholamine resistance, TBK1 inhibits AMPK activity to reduce catabolism via this pathway.
- PRKACA (cAMP-dependent protein kinase catalytic subunit alpha) acts, with unknown effect, on PDE3B by phosphorylation at Ser442 (TPQLRRSsGTSGLLP).
  Evidence (PMID 8163498; in vitro): Serine 427 is the target for cAMP-PK phosphorylation of the rat adipocyte cGI-PDE in vitro